Relations of Homo sapiens RNA18S5 in Comparative Toxicogenomics Database, through Pathway Commons

RNA18S5 is affected by Bisphenol B [PMID 32387340]; Indeno[1,2,3-cd]pyrene [PMID 32251684]; N-methyl-4-phenylpyridinium [PMID 24810058]; bisphenol A [PMID 32387340]; picene [PMID 32251684].